NLRP2B (Homo sapiens): relations recorded in Comparative Toxicogenomics Database

NLRP2B is affected by cadmium atom [PMID 33559965].